Pathway: UMP biosynthesis via de novo pathway
Organism: Klebsiella pneumoniae subsp. pneumoniae (strain ATCC 700721 / MGH 78578)

Class: Pyrimidine metabolism

Sub-pathway: (S)-dihydroorotate from bicarbonate
Step 2 of 3: Aspartate carbamoyltransferase catalytic subunit, gene pyrB (KPN78578_45840), UniProt A6THH4, EC 2.1.3.2
  carbamoyl phosphate + L-aspartate = N-carbamoyl-L-aspartate + phosphate + H(+) [RHEA:20013]
  Evidence for the pathway: by sequence model
Step 3 of 3: Dihydroorotase, gene pyrC (KPN78578_10460), UniProt A6T7D6, EC 3.5.2.3
  (S)-dihydroorotate + H2O = N-carbamoyl-L-aspartate + H(+) [RHEA:24296] PMID:20676924
  Cofactors: Zn(2+), Co(2+), Mg(2+), Ni(2+)
  Evidence for the pathway: by sequence model

Sub-pathway: orotate from (S)-dihydroorotate (quinone route)
Step 1 of 1: Dihydroorotate dehydrogenase (quinone), gene pyrD (KPN78578_09490), UniProt A6T739, EC 1.3.5.2
  (S)-dihydroorotate + a quinone = orotate + a quinol [RHEA:30187]
  Cofactors: FMN
  Location: Cell membrane; Peripheral membrane protein
  Function: Catalyzes the conversion of dihydroorotate to orotate with quinone as electron acceptor.
  Evidence for the pathway: by sequence model

Sub-pathway: UMP from orotate
Step 1 of 2: Orotate phosphoribosyltransferase, gene pyrE (KPN78578_39440), UniProt A6TFN4, EC 2.4.2.10
  orotidine 5'-phosphate + diphosphate = orotate + 5-phospho-alpha-D-ribose 1-diphosphate [RHEA:10380]
  Cofactors: Mg(2+)
  Evidence for the pathway: by sequence model
